EGFR transactivation by GPCR
Transactivation of Epidermal Growth Factor Receptor by G Protein-Coupled Receptors: Recent Progress, Challenges and Future Research. Zhixiang Wang. Int J Mol Sci. 2016 Jan;17(1):95. PMC4730337, F1

Schematic illustration of EGFR transactivation by GPCR. Two mechanisms have been proposed and supported by the available data: TMPS and ligand-independent intracellular pathways. (A) TMPS: In this model, GPCR-induced EGFR transactivation depends on the activation of MMPs that are able to cleave EGFR ligands such as HB-EGF and stimulate ligand shedding. The ligands released into the extracellular space then bind to EGFR and stimulate the dimerization and activation of the receptors, which leads to the activation of signaling cascades; (B) Ligand-independent pathway: This pathway involves the activation of intracellular protein tyrosine kinases (PTKs) such as Src family proteins. Src phosphorylates the tyrosines residues in the cytosolic domain of EGFR. The phosphorylated EGFR is able to interact with downstream signaling proteins, leading to the activation of various signaling pathways. Src could be activated by GPCR through different mechanisms; (C) Future research: Future research should focus on the EGFR transactivation through ligand-independent Src pathway. It is important to determine how Src activates EGFR, the activation status of Src-activated EGFR, and the effects of Src-activated EGFR on the downstream signaling cascades and cell functions. For example, does Src stimulates the dimerization of EGFR? Does Src phosphorylate all the major phosphor tyrosine (Y) residues of EGFR? What are the downstream signaling pathways activated and what is the physiological consequence of this activation?

Candidate Homo sapiens genes, from OCR of the figure and alias matching: HBEGF, EGFR, GRB2, SRC
